formate dehydrogenase (NADP+) alpha subunit
KEGG ortholog K05299
Symbol: fdhA
EC: 1.17.1.10

Reactions catalysed:
Formate + NADP+ <=> CO2 + NADPH + H+ (R00134)

Pathways:
Methane metabolism (map00680)
Carbon fixation pathways in prokaryotes (map00720)
Metabolic pathways (map01100)
Microbial metabolism in diverse environments (map01120)
Carbon metabolism (map01200)

Modules:
Reductive acetyl-CoA pathway (Wood-Ljungdahl pathway) (M00377)

Functional classification:
Enzymes > 1. Oxidoreductases > 1.17  Acting on CH or CH2 groups > 1.17.1  With NAD+ or NADP+ as acceptor > 1.17.1.10  formate dehydrogenase (NADP+)

Cross-references:
COG: COG3383
GO: 0047899

References:
Yamamoto I et al. Purification and properties of NADP-dependent formate dehydrogenase from Clostridium thermoaceticum, a tungsten-selenium-iron protein. J Biol Chem 258:1826-32 (1983) PMID:6822536
Pierce E et al. The complete genome sequence of Moorella thermoacetica (f. Clostridium thermoaceticum). Environ Microbiol 10:2550-73 (2008) doi:10.1111/j.1462-2920.2008.01679.x
Coppi MV et al. Involvement of Geobacter sulfurreducens SfrAB in acetate metabolism rather than intracellular, respiration-linked Fe(III) citrate reduction. Microbiology (Reading) 153:3572-3585 (2007) doi:10.1099/mic.0.2007/006478-0
